Fatty acid biosynthesis in Streptomyces coelicolor A3(2)
Subsystem of Sco-GEM, a genome-scale metabolic model of Streptomyces coelicolor A3(2). It holds 43 reactions and 33 genes.
The model file names no subsystems; reactions are grouped by the subsystem or pathway that their identifiers have in BiGG, VMH, KEGG or MetaCyc, so a group may be only a fragment of its pathway.

- Acetyl-CoA + Carboxybiotin-carboxyl-carrier protein ⇌ Holo-[carboxylase] + Malonyl-CoA in the cytoplasm. carboxybiotin-carboxyl-carrier-protein:acetyl-CoA carboxytransferase (EC 6.4.1.2), encoded by (SCO6271 or SCO4921) and SCC24.16 [SCO2445] and SCO2777.
- ATP + Holo-[carboxylase] + Bicarbonate → ADP + Carboxybiotin-carboxyl-carrier protein + H+ + Phosphate in the cytoplasm. biotin-carboxyl-carrier-protein:carbon-dioxide ligase (ADP-forming) (EC 6.3.4.14), encoded by SCO2777 or SCO4921 or SCO6271.
- acyl carrier protein (specific to actinorhodin PKS) + Malonyl-CoA ⇌ CoA + Malonyl-[acyl-carrier protein] (specific to actinorhodin PKS) in the cytoplasm. Malonyl-CoA-ACP transacylase (actinorhodin ACP) (EC 1.1.1.100), encoded by SCO5089.
- Acetyl-CoA + H+ + Malonyl-[acyl-carrier protein] (specific to actinorhodin PKS) → Acetoacetyl-ACP (specific to actinorhodin PKS) + CO2 + CoA in the cytoplasm. polyketide chain elongation 1 (EC 2.3.1.180), encoded by SCO5087 and SCO5088.
- acyl carrier protein (specific to CDA) + Malonyl-CoA ⇌ CoA + Malonyl-[acyl-carrier protein] (specific to CDA) in the cytoplasm. Malonyl-CoA-ACP transacylase (calcium-dependent antibiotics ACP) (EC 2.3.1.39), encoded by SCO2387 and SCE29.18c [SCO3249].
- Acetyl-CoA + H+ + Malonyl-[acyl-carrier protein] (specific to CDA) → Acetoacetyl-ACP (specific to CDA) + CO2 + CoA in the cytoplasm. beta-ketoacyl-ACP synthase (2) (calcium-dependent antibiotics ACP) (EC 2.3.1.180), encoded by (SCO3246 or SCO1271 or SCO2388 or SCO6564 or SCO6826 or SCP1233B) and SCE29.18c [SCO3249].
- Acetoacetyl-ACP (specific to CDA) + H+ + NADPH ⇌ (3R)-3-Hydroxybutanoyl-[acyl-carrier protein] + NADP+ in the cytoplasm. 3-oxoacyl-[acyl-carrier-protein] reductase (n-C4:0) (EC 1.1.1.100), encoded by fabG [SCO0330] or fabG [SCO1345] or SCO1346 or SCO1815 or SCI8.16 [SCO1831] or SCO3502 or fabG [SCO4501] or SCD31.06 [SCO4681] or SCO6264 or SCO7266.
- (3R)-3-Hydroxybutanoyl-[acyl-carrier protein] → But-2-enoyl-[acyl-carrier protein] + H2O in the cytoplasm. 3-hydroxyacyl-[acyl-carrier-protein] dehydratase (n-C4:0) (EC 4.2.1.59), no gene assigned.
- But-2-enoyl-[acyl-carrier protein] + H+ + NADH → Butyryl-ACP (n-C4:0ACP) + NAD+ in the cytoplasm. enoyl-[acyl-carrier-protein] reductase (NADH) (n-C4:0) (EC 1.3.1.9), encoded by SCO1814.
- Butyryl-ACP (n-C4:0ACP) + H+ + Malonyl-[acyl-carrier protein] (specific to CDA) → 3-Oxohexanoyl-[acyl-carrier protein] + acyl carrier protein (specific to CDA) + CO2 in the cytoplasm. 3-oxoacyl-[acyl-carrier-protein] synthase (n-C6:0) (EC 2.3.1.179), encoded by SCO0548 or SCO1266 or SCO2390 or SCO3248.
- 3-Oxohexanoyl-[acyl-carrier protein] + H+ + NADPH ⇌ (R)-3-Hydroxyhexanoyl-[acyl-carrier protein] + NADP+ in the cytoplasm. 3-oxoacyl-[acyl-carrier-protein] reductase (n-C6:0) (EC 1.1.1.100), encoded by fabG [SCO0330] or fabG [SCO1345] or SCO1346 or SCO1815 or SCI8.16 [SCO1831] or SCO3502 or fabG [SCO4501] or SCD31.06 [SCO4681] or SCO6264 or SCO7266.
- (R)-3-Hydroxyhexanoyl-[acyl-carrier protein] → H2O + trans-Hex-2-enoyl-[acyl-carrier protein] in the cytoplasm. 3-hydroxyacyl-[acyl-carrier-protein] dehydratase (n-C6:0) (EC 4.2.1.59), no gene assigned.
- H+ + NADH + trans-Hex-2-enoyl-[acyl-carrier protein] → Hexanoyl-ACP (n-C6:0ACP) + NAD+ in the cytoplasm. enoyl-[acyl-carrier-protein] reductase (NADH) (n-C6:0) (EC 1.3.1.9), encoded by SCO1814.
- H+ + NADPH + trans-Hex-2-enoyl-[acyl-carrier protein] → Hexanoyl-ACP (n-C6:0ACP) + NADP+ in the cytoplasm. enoyl-[acyl-carrier-protein] reductase (NADPH) (n-C6:0) (EC 1.3.1.10), encoded by SCO1814.
- But-2-enoyl-[acyl-carrier protein] + H+ + NADPH → Butyryl-ACP (n-C4:0ACP) + NADP+ in the cytoplasm. enoyl-[acyl-carrier-protein] reductase (NADPH) (n-C4:0) (EC 1.3.1.10), encoded by SCO1814.
- acyl carrier protein (specific to RED(redQ)) + Malonyl-CoA ⇌ CoA + Malonyl-[acyl-carrier protein] (specific to RED(redQ)) in the cytoplasm. Malonyl-CoA-ACP transacylase (undecylprodigiosin ACP (redQ)) (EC 2.3.1.39), encoded by SCO2387 and SCO5887.
- H+ + Hexanoyl-ACP (n-C6:0ACP) + Malonyl-[acyl-carrier protein] (specific to RED(redQ)) → 3-Oxooctanoyl-[acyl-carrier protein] + acyl carrier protein (specific to RED(redQ)) + CO2 in the cytoplasm. 3-oxoacyl-[acyl-carrier-protein] synthase (n-C8:0) (EC 2.3.1.179), encoded by SCO5886.
- 3-Oxooctanoyl-[acyl-carrier protein] + H+ + NADPH ⇌ (R)-3-Hydroxyoctanoyl-[acyl-carrier protein] + NADP+ in the cytoplasm. 3-oxoacyl-[acyl-carrier-protein] reductase (n-C8:0) (EC 1.1.1.100), encoded by fabG [SCO0330] or fabG [SCO1345] or SCO1346 or SCO1815 or SCI8.16 [SCO1831] or SCO3502 or fabG [SCO4501] or SCD31.06 [SCO4681] or SCO6264 or SCO7266.
- (R)-3-Hydroxyoctanoyl-[acyl-carrier protein] → H2O + trans-Oct-2-enoyl-[acyl-carrier protein] in the cytoplasm. 3-hydroxyacyl-[acyl-carrier-protein] dehydratase (n-C8:0) (EC 4.2.1.59), no gene assigned.
- H+ + NADH + trans-Oct-2-enoyl-[acyl-carrier protein] → NAD+ + Octanoyl-ACP (n-C8:0ACP) in the cytoplasm. enoyl-[acyl-carrier-protein] reductase (NADH) (n-C8:0) (EC 1.3.1.9), encoded by SCO1814.
- H+ + Malonyl-[acyl-carrier protein] (specific to RED(redQ)) + Octanoyl-ACP (n-C8:0ACP) → 3-Oxodecanoyl-[acyl-carrier protein] + acyl carrier protein (specific to RED(redQ)) + CO2 in the cytoplasm. 3-oxoacyl-[acyl-carrier-protein] synthase (n-C10:0) (EC 2.3.1.179), encoded by SCO5886.
- 3-Oxodecanoyl-[acyl-carrier protein] + H+ + NADPH ⇌ (R)-3-Hydroxydecanoyl-[acyl-carrier protein] + NADP+ in the cytoplasm. 3-oxoacyl-[acyl-carrier-protein] reductase (n-C10:0) (EC 1.1.1.100), encoded by fabG [SCO0330] or fabG [SCO1345] or SCO1346 or SCO1815 or SCI8.16 [SCO1831] or SCO3502 or fabG [SCO4501] or SCD31.06 [SCO4681] or SCO6264 or SCO7266.
- (R)-3-Hydroxydecanoyl-[acyl-carrier protein] → H2O + trans-Dec-2-enoyl-[acyl-carrier protein] in the cytoplasm. 3-hydroxyacyl-[acyl-carrier-protein] dehydratase (n-C10:0) (EC 4.2.1.59), no gene assigned.
- H+ + NADH + trans-Dec-2-enoyl-[acyl-carrier protein] → Decanoyl-ACP (n-C10:0ACP) + NAD+ in the cytoplasm. enoyl-[acyl-carrier-protein] reductase (NADH) (n-C10:0) (EC 1.3.1.9), encoded by SCO1814.
- Decanoyl-ACP (n-C10:0ACP) + H+ + Malonyl-[acyl-carrier protein] (specific to RED(redQ)) → 3-Oxododecanoyl-[acyl-carrier protein] + acyl carrier protein (specific to RED(redQ)) + CO2 in the cytoplasm. 3-oxoacyl-[acyl-carrier-protein] synthase (n-C12:0) (EC 2.3.1.179), encoded by SCO5886.
- 3-Oxododecanoyl-[acyl-carrier protein] + H+ + NADPH ⇌ (R)-3-Hydroxydodecanoyl-[acyl-carrier protein] + NADP+ in the cytoplasm. 3-oxoacyl-[acyl-carrier-protein] reductase (n-C12:0) (EC 1.1.1.100), encoded by fabG [SCO0330] or fabG [SCO1345] or SCO1346 or SCO1815 or SCI8.16 [SCO1831] or SCO3502 or fabG [SCO4501] or SCD31.06 [SCO4681] or SCO6264 or SCO7266.
- (R)-3-Hydroxydodecanoyl-[acyl-carrier protein] → H2O + trans-Dodec-2-enoyl-[acyl-carrier protein] in the cytoplasm. 3-hydroxyacyl-[acyl-carrier-protein] dehydratase (n-C12:0) (EC 4.2.1.59), no gene assigned.
- H+ + NADH + trans-Dodec-2-enoyl-[acyl-carrier protein] → Dodecanoyl-ACP (n-C12:0ACP) (redQ) + NAD+ in the cytoplasm. enoyl-[acyl-carrier-protein] reductase (NADH) (n-C12:0) (EC 1.3.1.9), encoded by SCO1814.
- Dodecanoyl-ACP (n-C12:0ACP) (redQ) + H2O → acyl carrier protein (specific to RED(redQ)) + Dodecanoate (n-C12:0) + H+ in the cytoplasm. dodecanoyl-redQ thioesterase, encoded by SCO5894.
- H+ + NADPH + trans-Dodec-2-enoyl-[acyl-carrier protein] → Dodecanoyl-ACP (n-C12:0ACP) (redQ) + NADP+ in the cytoplasm. enoyl-[acyl-carrier-protein] reductase (NADPH) (n-C12:0) (EC 1.3.1.10), encoded by SCO1814.
- H+ + NADPH + trans-Dec-2-enoyl-[acyl-carrier protein] → Decanoyl-ACP (n-C10:0ACP) + NADP+ in the cytoplasm. enoyl-[acyl-carrier-protein] reductase (NADPH) (n-C10:0) (EC 1.3.1.10), encoded by SCO1814.
- H+ + NADPH + trans-Oct-2-enoyl-[acyl-carrier protein] → NADP+ + Octanoyl-ACP (n-C8:0ACP) in the cytoplasm. enoyl-[acyl-carrier-protein] reductase (NADPH) (n-C8:0) (EC 1.3.1.10), encoded by SCO1814.
- Acetyl-CoA + H+ + Malonyl-[acyl-carrier protein] (specific to RED(redQ)) → Acetoacetyl-ACP (specific to RED(redQ)) + CO2 + CoA in the cytoplasm. beta-ketoacyl-ACP synthase (2) (undecylprodigiosin ACP) (EC 2.3.1.180), encoded by SCO5888 and SCO5887.
- Acetoacetyl-ACP (specific to RED(redQ)) + H+ + NADPH ⇌ (3R)-3-Hydroxybutanoyl-[acyl-carrier protein] + NADP+ in the cytoplasm. 3-oxoacyl-[acyl-carrier-protein] reductase (n-C4:0) (EC 1.1.1.100), encoded by fabG [SCO0330] or fabG [SCO1345] or SCO1346 or SCO1815 or SCI8.16 [SCO1831] or SCO3502 or fabG [SCO4501] or SCD31.06 [SCO4681] or SCO6264 or SCO7266.
- (3R)-3-Hydroxybutanoyl-[acyl-carrier protein] → But-2-enoyl-[acyl-carrier protein] + H2O in the cytoplasm. 3-hydroxyacyl-[acyl-carrier-protein] dehydratase (n-C4:0) (EC 4.2.1.59), no gene assigned.
- But-2-enoyl-[acyl-carrier protein] + H+ + NADH → Butyryl-ACP (n-C4:0ACP) + NAD+ in the cytoplasm. enoyl-[acyl-carrier-protein] reductase (NADH) (n-C4:0) (EC 1.3.1.9), encoded by SCO1814.
- Butyryl-ACP (n-C4:0ACP) + H+ + Malonyl-[acyl-carrier protein] (specific to RED(redQ)) → 3-Oxohexanoyl-[acyl-carrier protein] + acyl carrier protein (specific to RED(redQ)) + CO2 in the cytoplasm. 3-oxoacyl-[acyl-carrier-protein] synthase (n-C6:0) (EC 2.3.1.179), encoded by SCO5886.
- 3-Oxohexanoyl-[acyl-carrier protein] + H+ + NADPH ⇌ (R)-3-Hydroxyhexanoyl-[acyl-carrier protein] + NADP+ in the cytoplasm. 3-oxoacyl-[acyl-carrier-protein] reductase (n-C6:0) (EC 1.1.1.100), encoded by fabG [SCO0330] or fabG [SCO1345] or SCO1346 or SCO1815 or SCI8.16 [SCO1831] or SCO3502 or fabG [SCO4501] or SCD31.06 [SCO4681] or SCO6264 or SCO7266.
- (R)-3-Hydroxyhexanoyl-[acyl-carrier protein] → H2O + trans-Hex-2-enoyl-[acyl-carrier protein] in the cytoplasm. 3-hydroxyacyl-[acyl-carrier-protein] dehydratase (n-C6:0) (EC 4.2.1.59), no gene assigned.
- H+ + NADH + trans-Hex-2-enoyl-[acyl-carrier protein] → Hexanoyl-ACP (n-C6:0ACP) + NAD+ in the cytoplasm. enoyl-[acyl-carrier-protein] reductase (NADH) (n-C6:0) (EC 1.3.1.9), encoded by SCO1814.
- H+ + NADPH + trans-Hex-2-enoyl-[acyl-carrier protein] → Hexanoyl-ACP (n-C6:0ACP) + NADP+ in the cytoplasm. enoyl-[acyl-carrier-protein] reductase (NADPH) (n-C6:0) (EC 1.3.1.10), encoded by SCO1814.
- But-2-enoyl-[acyl-carrier protein] + H+ + NADPH → Butyryl-ACP (n-C4:0ACP) + NADP+ in the cytoplasm. enoyl-[acyl-carrier-protein] reductase (NADPH) (n-C4:0) (EC 1.3.1.10), encoded by SCO1814.
- acyl carrier protein (specific to RED(redN)) + Malonyl-CoA ⇌ CoA + Malonyl-[acyl-carrier protein] (specific to RED(redN)) in the cytoplasm. Malonyl-CoA-ACP transacylase (undecylprodigiosin ACP (redN)) (EC 2.3.1.39), encoded by SCO2387 and SCO5890.

Genes: SCO6271, SCO4921, SCC24.16, SCO2777, SCO5089, SCO5087, SCO5088, SCO2387, SCE29.18c, SCO3246, SCO1271, SCO2388, SCO6564, SCO6826, SCP1233B, fabG, SCO1346, SCO1815, SCI8.16, SCO3502, SCD31.06, SCO6264, SCO7266, SCO1814, SCO0548, SCO1266, SCO2390, SCO3248, SCO5887, SCO5886, SCO5888, SCO5894, SCO5890